SBML model, repository sybila/casq-fork: aeon_models model_map2 (part 2 of 3)

Created by CaSQ 1.3.1

- GPCR/GRK_complex_Plasma Membrane: level 1 if sa311 = 1; otherwise 0
   inputs: GRK (activates)
   References_begin: Recruited GRKs (GRK2 and GRK3) phosphorylate GPCR and increase its affinity for binding beta-arrestin. PMID:11226259 References_end
- CTNNB1/TCF/LEF_complex: level 1 if sa349 = 1 and sa342 = 1; otherwise 0
   inputs: CTNNB1_Nucleus (activates), TCF/LEF (activates)
   References_begin: In the presence of wnt signals (+wnt) the cytosolic amount of b-catenin increases and thus translocates to the nucleus where it associates with transcription factors of the TCF/ LEF family. Due to its transactivating ability the b-catenin-transcription-factor-co mplex binds to DNA and activates wnt target genes. http://www.gene-regulation.com/info/b-catenin.html References_end
- SEF/MEK/ERKmon_complex: level 1 if csa41 = 1 and csa38 = 1; otherwise 0
   inputs: SEF/MEK/ERK_complex (activates), Ca2+/DAG/RASGRP1/RAS/C-RAF_complex (activates)
   References_begin: Sef1, which is a putative transmembrane protein of the Golgi apparatus, seems to be a scaffold protein that recruits ERK1/2 and MEK1/2 to its vicinity and probably allows their activation by Golgi-localised Ras proteins. PMID:19565474 References_end
- TNFRSF1A/TRADD/TRAF2_complex: level 1 if sa368 = 1 and csa73 = 1; otherwise 0
   inputs: TRAF2 (activates), TNFRSF1A/TRADD_complex (activates)
   References_begin: TRAF proteins are recruited to the TRADD-TNFR1 complex. TRADD couples TNFR1 to TRAF2. PMID:11274345 References_end
- TNFRSF1A/TRADD_complex: level 1 if sa370 = 1; otherwise 0
   inputs: TRADD (activates)
   References_begin: Upon ligand-induced TNFR1 trimerisation (not modelled), the TNFR1 death domain binds the death domain of the platform adapter protein TRADD. In contrast, TNFR2 does not possess a death domain and instead binds directly to TRAF proteins. PMID:11274345 References_end
- TNFRSF1A/TRADD/TRAF2/RIP1K_complex: level 1 if sa372 = 1 and csa72 = 1; otherwise 0
   inputs: RIPK1 (activates), TNFRSF1A/TRADD/TRAF2_complex (activates)
   References_begin: TNF treatment is thought to result in the formation of a TRADD-RIP-TRAF2 complex at the membrane. PMID:11274345 References_end
- TNFRSF1B/TRAF2_complex: level 1 if sa368 = 1; otherwise 0
   inputs: TRAF2 (activates)
   References_begin: Upon ligand-induced TNFR1 trimerisation (not modelled), the TNFR1 death domain binds the death domain of the platform adapter protein TRADD. In contrast, TNFR2 does not possess a death domain and instead binds directly to TRAF proteins (TRAF2). PMID:11274345 References_end
- IL1R1/MYD88/IRAK1_complex: level 1 if sa375 = 1 and csa77 = 1; otherwise 0
   inputs: IRAK1 (activates), IL1R1/MYD88_complex (activates)
   References_begin: Similar to RIP recruitment by TRADD, the death domain of receptor-bound MyD88 binds IRAK1. PMID:11274345 References_end
- IL1R1/IRAK1/MYD88/TRAF6_complex: level 1 if sa371 = 1 and csa79 = 1; otherwise 0
   inputs: TRAF6 (activates), IL1R1/MYD88/IRAK1_complex (activates)
   References_begin: Upon recruitment to the IL-1R complex, IRAK1 binds TRAF6, forming a MyD88-IRAK1-TRAF6 complex analogous to the TNFR-associated complex of TRADD, RIP and TRAF2. PMID:11274345 References_end
- TGFBR1/TGFBR2/TAB_complex: level 1 if csa80 = 1 and sa379 = 1; otherwise 0
   inputs: TGFBR1/TGFBR2_complex (activates), TAB (activates)
   References_begin: Activated TGFBR1/TGFBR2 complex attracts the TAB2/TAB3 proteins which promote activation of TAK1 (by phosphorylation). TAB1 is an essential cofactor required for activation of TAK1 by upstream stimuli. PMID:20060931, PMID:11274345 References_end
- IL1R1/MYD88_complex: level 1 if sa376 = 1; otherwise 0
   inputs: MYD88 (activates)
   References_begin: The IL-1R/IL-1RAcP heterodimer recruits the death domain adapter protein MyD88. PMID:11274345 References_end
- TNFRSF1A/TRADD/TRAF2/RIP1K/MAP3K5_complex: level 1 if csa74 = 1 and sa386 = 1; otherwise 0
   inputs: TNFRSF1A/TRADD/TRAF2/RIP1K_complex (activates), MAP3K5 (activates)
   References_begin: TNF-dependent production of ROS triggers the dissociation of Trx from ASK1 and the consequently liberalised ASK1 binds to TRAF2. Finally, TRAF2 appears to activate ASK1 (by phosphorylation) by enhancing and stabilising the oligomerisation of ASK1. PMID:12655147 References_end
- IL1R1/IRAK1/MYD88/TRAF6/MAP3K7_complex: level 1 if sa378 = 1 and csa78 = 1; otherwise 0
   inputs: MAP3K7 (activates), IL1R1/IRAK1/MYD88/TRAF6_complex (activates)
   References_begin: Endogenous TAK1 is activated by TGF-beta, IL-1 and TNF. PMID:11274345 References_end
- TGFBR1/TGFBR2/TAB/MAP3K7_complex: level 1 if sa378 = 1 and csa76 = 1; otherwise 0
   inputs: MAP3K7 (activates), TGFBR1/TGFBR2/TAB_complex (activates)
   References_begin: Activated TGFBR1/TGFBR2 complex attracts the TAB2/TAB3 proteins which promote activation of TAK1 (by phosphorylation). TAB1 is an essential cofactor required for activation of TAK1 by upstream stimuli. Endogenous TAK1 is activated by TGF-beta, IL-1 and TNF. PMID:20060931, PMID:11274345 References_end
- RTK/GRB2/SOS/RAS/MAP3K2_3_complex: level 1 if csa3 = 1 and sa383 = 1; otherwise 0
   inputs: RTK/Grb2/Sos/Ras_complex (activates), MAP3K2_3 (activates)
   References_begin: Modelling choices: - activation of MEKK2 and MEKK3 is assumed to follow the same mechanisms of MEKK1 activation References_end
- TNFRSF1A/TRADD/TRAF2/RIP1K/MAP3K2_3_complex: level 1 if sa383 = 1 and csa74 = 1; otherwise 0
   inputs: MAP3K2_3 (activates), TNFRSF1A/TRADD/TRAF2/RIP1K_complex (activates)
   References_begin: Modelling choices: - activation of MEKK2 and MEKK3 is assumed to follow the same mechanisms of MEKK1 activation References_end
- TNFRSF1A/TRADD/TRAF2/RIP1K/MAP3K7_complex: level 1 if csa74 = 1 and sa378 = 1; otherwise 0
   inputs: TNFRSF1A/TRADD/TRAF2/RIP1K_complex (activates), MAP3K7 (activates)
   References_begin: Endogenous TAK1 is activated by TGF-beta, IL-1 and TNF. PMID:11274345 References_end
- RTK/GRB2/SOS/RAS/MAP3K1_complex: level 1 if csa3 = 1 and sa380 = 1; otherwise 0
   inputs: RTK/Grb2/Sos/Ras_complex (activates), MAP3K1 (activates)
   References_begin: MEKK1 can interact with Ras in a GTP-dependent manner. The GTP-dependent coupling of MEKK1 to Ras indicates that MEKK1 may be an effector for those agonists that recruit JNK through Ras-dependent mechanisms. PMID:11274345 Modelling choices: - activation of MAP3K1 by RAS has been supposed to be similar to activation of C-RAF by RAS at plasma membrane References_end
- TNFRSF1B/TRAF2/MAP3K1_complex: level 1 if sa380 = 1 and csa75 = 1; otherwise 0
   inputs: MAP3K1 (activates), TNFRSF1B/TRAF2_complex (activates)
   References_begin: MEKK1 is significantly activated by TNF. Oligomerisation of TRAFs is sufficient to trigger MEKK1 binding. MEKK1 associates selectively with oligomerised TRAF2 in vivo, in a TNF-dependent manner. PMID:11274345 References_end
- TNFRSF1B/TRAF2/MAP3K7_complex: level 1 if csa75 = 1 and sa378 = 1; otherwise 0
   inputs: TNFRSF1B/TRAF2_complex (activates), MAP3K7 (activates)
   References_begin: Endogenous TAK1 is activated by TGF-beta, IL-1 and TNF. PMID:11274345 References_end
- GADD45/MAP3K4_complex: level 1 if sa384 = 1 and sa385 = 1; otherwise 0
   inputs: GADD45 (activates), MAP3K4 (activates)
   References_begin: Expression of GADD45 genes in mammalian cells strongly activates co-expressed MTK1, as well as p38 and JNK, the MAPKs downstream of MTK1. GADD45alpha/beta are direct MEKK4 interactors. They are involved in genotoxin regulation of MEKK4 signalling to JNK and p38 PMID:21614932, PMID:11274345 References_end
- TNFRSF1A/TRADD/TRAF2/RIP1K/MAP3K1_complex: level 1 if sa380 = 1 and csa74 = 1; otherwise 0
   inputs: MAP3K1 (activates), TNFRSF1A/TRADD/TRAF2/RIP1K_complex (activates)
   References_begin: MEKK1 is significantly activated by TNF. Oligomerisation of TRAFs is sufficient to trigger MEKK1 binding. MEKK1 associates selectively with oligomerised TRAF2 in vivo, in a TNF-dependent manner. PMID:11274345 References_end
- TNFRSF1B/TRAF2/MAP3K5_complex: level 1 if csa75 = 1 and sa386 = 1; otherwise 0
   inputs: TNFRSF1B/TRAF2_complex (activates), MAP3K5 (activates)
   References_begin: TNF-dependent production of ROS triggers the dissociation of Trx from ASK1 and the consequently liberalised ASK1 binds to TRAF2. Finally, TRAF2 appears to activate ASK1 (by phosphorylation) by enhancing and stabilising the oligomerisation of ASK1. PMID:12655147 References_end
- GPCR/GRK/ARRB1_complex: level 1 if csa64 = 1 and sa236 = 1; otherwise 0
   inputs: GPCR/GRK_complex_Plasma Membrane (activates), ARRB2 (activates)
   References_begin: Recruited GRKs (GRK2 and GRK3) phosphorylate GPCR and increase its affinity for binding beta-arrestin. PMID:11226259 References_end
- TNFRSF1B/TRAF2/MAP3K2_3_complex: level 1 if sa383 = 1 and csa75 = 1; otherwise 0
   inputs: MAP3K2_3 (activates), TNFRSF1B/TRAF2_complex (activates)
   References_begin: Modelling choices: - activation of MEKK2 and MEKK3 is assumed to follow the same mechanisms of MEKK1 activation References_end
- DUSP1/JNK_complex: level 1 if sa552 = 1 and sa551 = 1; otherwise 0
   inputs: DUSP1 (activates), JNK_phosphorylated_phosphorylated_Nucleus (activates)
   References_begin: MKP-1 (DUSP1) preferentially inactivates JNK and p38. PMID:19436832 Modelling choices: - same mechanism of ERK inactivation by DUSP6 References_end
- Jun-Jun AP-1_complex: level 1 if sa537 = 1; otherwise 0
   inputs: JUN_phosphorylated (activates)
   References_begin: AP-1 is a heterodimer comprised of bZIP transcription factors, typically c-Jun and JunD, along with members of the fos (usually c-Fos) and ATF (usually ATF2) families. All bZIP transcription factors contain leucine zippers that enable homo- and heterodimerisation, and AP-1 components are organised into Jun-Jun, Jun-Fos, or Jun-ATF dimers. PMID:11274345 References_end
- Jun-Fos AP-1_complex: level 1 if sa537 = 1 and sa536 = 1; otherwise 0
   inputs: JUN_phosphorylated (activates), FOS_phosphorylated (activates)
   References_begin: AP-1 is a heterodimer comprised of bZIP transcription factors, typically c-Jun and JunD, along with members of the fos (usually c-Fos) and ATF (usually ATF2) families. All bZIP transcription factors contain leucine zippers that enable homo- and heterodimerisation, and AP-1 components are organised into Jun-Jun, Jun-Fos, or Jun-ATF dimers. PMID:11274345 References_end
- Jun-ATF AP-1_complex: level 1 if sa537 = 1 and sa538 = 1; otherwise 0
   inputs: JUN_phosphorylated (activates), ATF2_phosphorylated (activates)
   References_begin: AP-1 is a heterodimer comprised of bZIP transcription factors, typically c-Jun and JunD, along with members of the fos (usually c-Fos) and ATF (usually ATF2) families. All bZIP transcription factors contain leucine zippers that enable homo- and heterodimerisation, and AP-1 components are organised into Jun-Jun, Jun-Fos, or Jun-ATF dimers. PMID:11274345 References_end
- DUSP1/p38_complex: level 1 if sa552 = 1 and sa550 = 1; otherwise 0
   inputs: DUSP1 (activates), p38_phosphorylated_phosphorylated_Nucleus (activates)
   References_begin: MKP-1 (DUSP1) preferentially inactivates JNK and p38. PMID:19436832 Modelling choices: - same mechanism of ERK inactivation by DUSP6 References_end
- Smad2/Smad4_complex: level 1 if sa671 = 1 and sa677 = 1 and csa80 = 1; otherwise 0
   inputs: Smad2 (activates), Smad4 (activates), TGFBR1/TGFBR2_complex (activates)
   References_begin: TGF-β exerts its biological effects by binding to a cell surface receptor complex composed of type I (TbRI) and type II (TbRII) receptor serine/threonine kinases. Upon ligand binding, TbRII phosphorylates and activates TbRI, which subsequently phosphorylates the cytoplasmic Smad2 and Smad3 proteins. Phosphorylated Smad proteins form stable complexes with a common partner, Smad4. The activated Smad2/4 and Smad3/4 complexes translocate into the nucleus, where the Smad oligomers induce transcriptional activation (or inhibition) of specific target genes. PMID:21614932 References_
- Smad3/Smad4_complex: level 1 if sa672 = 1 and sa677 = 1 and csa80 = 1; otherwise 0
   inputs: Smad3 (activates), Smad4 (activates), TGFBR1/TGFBR2_complex (activates)
   References_begin: TGF-β exerts its biological effects by binding to a cell surface receptor complex composed of type I (TbRI) and type II (TbRII) receptor serine/threonine kinases. Upon ligand binding, TbRII phosphorylates and activates TbRI, which subsequently phosphorylates the cytoplasmic Smad2 and Smad3 proteins. Phosphorylated Smad proteins form stable complexes with a common partner, Smad4. The activated Smad2/4 and Smad3/4 complexes translocate into the nucleus, where the Smad oligomers induce transcriptional activation (or inhibition) of specific target genes. PMID:21614932 References_
- Ca2+/DAG/PKC_complex: level 1 if sa687 = 1 and sa169 = 1 and sa275 = 1; otherwise 0
   inputs: PKC (activates), DAG_simple_molecule (activates), Ca2+_ion (activates)
   References_begin: Recruitment to the membrane and tyrosine phosphorylation enhance the enzymatic activity of PLC-g, leading to the formation of two second messengers, diacylglycerol (DAG) and inositol 1,4,5-trisphosphate (IP3). IP3 releases Ca2+ from internal stores, which in turn acts in concert with DAG to translocate protein kinase C (PKC) to the cell membrane and stimulate its enzymatic activity. PMID:15567848 References_end
- GRB2/GAB1_complex_Cytoplasm: level 1 if sa716 = 1 and sa718 = 1; otherwise 0
   inputs: GRB2 (activates), GAB1 (activates)
   References_begin: Grb2 recruits the docking protein Gab1, which is tyrosine phosphorylated by EGFR or FGFR, leading to recruitment and activation of the PI3K-Akt cell survival pathway. PMID:15567848 References_end
- GRB2/GAB1_complex_Cytoplasm_1: level 1 if (sa696 = 1 or sa22 = 1) and csa111 = 1; otherwise 0
   inputs: GRB2/GAB1_complex_Cytoplasm (activates), PI3K_phosphorylated (activates), RTK (activates)
   References_begin: Grb2 recruits the docking protein Gab1, which is tyrosine phosphorylated by EGFR or FGFR, leading to recruitment and activation of the PI3K-Akt cell survival pathway. Recruitment of PI 3-kinase by Gab1 results in a positive-feedback loop mediated by binding of the PH domain of Gab1 to the product of PI3-kinase activation, phosphatidylinositol-3,4,5-triphosphate. PMID:15567848, PMID:15199124 References_end
- ERK: level 1 if (sa537 = 1 or sa397 = 1 or csa104 = 1 or csa103 = 1 or csa105 = 1) and sa259 = 1 or (sa555 = 1 or sa397 = 1 or csa104 = 1 or csa103 = 1 or csa105 = 1) and csa61 = 1 or (sa555 = 1 or sa397 = 1 or csa104 = 1 or csa103 = 1 or csa105 = 1) and csa43 = 1 or (sa555 = 1 or sa397 = 1 or csa104 = 1 or csa103 = 1 or csa105 = 1) and csa66 = 1 or (sa555 = 1 or sa397 = 1 or csa104 = 1 or csa103 = 1 or csa105 = 1) and csa19 = 1; otherwise 0
   inputs: ERK_phosphorylated_phosphorylated_Cytoplasm (activates), JUN_phosphorylated (activates), p38_phosphorylated_phosphorylated_Cytoplasm (activates), Jun-Fos AP-1_complex (activates), Jun-Jun AP-1_complex (activates), Jun-ATF AP-1_complex (activates), KSR1/MEK/ERKmon_complex (activates), PPP2CA_unknown (activates), SEF/MEK/ERKmon_complex (activates), ARRB1/MEK/ERKmon_complex (activates), RTK/Grb2/Sos/Ras/p14/MP1/C-Raf/MEK/ERK_complex (activates)
   References_begin: JNK pathway negatively regulates ERK pathway by uncoupling ERK activation from MEK via activation of Jun transcriptional activity. A direct interaction between p38 and ERK has been proposed as a mechanism to inhibit ERK phosphorylation. AP-1 mediated gene expression inhibits ERK phosphorylation. PMID:12738796, PMID:18039929 References_end References_begin: MEK is continuously dephosphorylated by PP2A (PPP2CA), whose activity is stimulated by p38: p38 activity increases the physical association between PP2A and MEK/ERK complex. A direct interaction between p38 and ERK has been
- CASP9_phosphorylated: level 1 if sa136 = 1 and sa259 = 1; otherwise 0
   inputs: CASP9 (activates), ERK_phosphorylated_phosphorylated_Cytoplasm (activates)
   References_begin: Caspase9 is phosphorylated on Thr125 in a MEK1/2-dependent manner in vivo. Furthermore, caspase9 is efficiently phosphorylated on Thr125 by ERK in vitro, suggesting that it is targeted directly by ERK in vivo. This is one of the ways ERK plays its anti-apoptotic role. PMID:12792650 References_end
- IMP: level 1 if csa10 = 1 and csa3 = 1; otherwise 0
   inputs: KSR1/MEK/IMP_complex (activates), RTK/Grb2/Sos/Ras_complex (activates)
   References_begin: RasGTP interacts with IMP, cleaving it from KSR1. In this way, KSR1 can play its role of scaffolding protein for ERK cascade. Ras activation causes the cleavage of 14-3-3 from KSR1 (not modelled), exposing the membrane-targeting C1 domain, as well as the docking site for ERK1/2. PMID:14724641, PMID:17496910 References_end
- IP3_simple_molecule: level 1 if sa167 = 1 and csa32 = 1; otherwise 0
   inputs: PIP2_simple_molecule (activates), RTK/SRC/PLCG1_complex (activates)
   References_begin: PLCG acts on PIP2 in the PM to produce DAG and IP3. PMID:16488589 IP3 diffuses through the cytosol and binds to receptors on the endoplasmic reticulum causing the release of calcium ions (Ca2+) into the cytosol. http://users.rcn.com/jkimball.ma.ultranet/BiologyPages/S/Second_messengers.html References_end
- DAG_simple_molecule: level 1 if sa167 = 1 and csa32 = 1; otherwise 0
   inputs: PIP2_simple_molecule (activates), RTK/SRC/PLCG1_complex (activates)
   References_begin: PLCG acts on PIP2 in the PM to produce DAG and IP3. PMID:16488589 IP3 diffuses through the cytosol and binds to receptors on the endoplasmic reticulum causing the release of calcium ions (Ca2+) into the cytosol. http://users.rcn.com/jkimball.ma.ultranet/BiologyPages/S/Second_messengers.html References_end
- RAF1: level 1 if csa44 = 1 or (sa555 = 1 or sa397 = 1 or csa104 = 1 or csa103 = 1 or csa105 = 1) and csa19 = 1; otherwise 0
   inputs: GPCR/GRK/ARRB1/C-RAF/MEK/ERK_complex (activates), RTK/Grb2/Sos/Ras/p14/MP1/C-Raf/MEK/ERK_complex (activates), PPP2CA_unknown (activates), p38_phosphorylated_phosphorylated_Cytoplasm (activates), Jun-Fos AP-1_complex (activates), Jun-Jun AP-1_complex (activates), Jun-ATF AP-1_complex (activates)
   References_begin: The internalised GPCR receptor will finally be recycled into the cell membrane or be sent to lysosome for degradation (not modelled). PMID:19565474 References_end References_begin: MEK is continuously dephosphorylated by PP2A (PPP2CA), whose activity is stimulated by p38: p38 activity increases the physical association between PP2A and MEK/ERK complex. A direct interaction between p38 and ERK has been proposed as a mechanism to inhibit ERK phosphorylation. AP-1 mediated gene expression inhibits ERK phosphorylation. PMID:18039929 Modelling choices: - here, the physical associa
- ELK1_phosphorylated: level 1 if sa260 = 1 or sa550 = 1 or sa551 = 1; otherwise 0
   inputs: ERK_phosphorylated_phosphorylated_Nucleus (activates), p38_phosphorylated_phosphorylated_Nucleus (activates), JNK_phosphorylated_phosphorylated_Nucleus (activates)
   References_begin: The rapid and efficient phosphorylation of Elk1 by ERKs is enabled by a direct interaction between the two proteins. ELK1 is a nuclear p38 target. ELK1 is a nuclear JNK target. PMID:16393692, PMID:20506250, PMID:11274345 References_end
- FOS: level 1 if sa653 = 1; otherwise 0
   inputs: FOS_gene (activates)
   References_begin: Translation References_end
- ERK_phosphorylated_phosphorylated_Cytoplasm: level 1 if csa12 = 1 or csa19 = 1 or sa64 = 1 and sa554 = 1; otherwise 0
   inputs: RTK/Grb2/Sos/Ras/B-Raf/KSR1/MEK/ERK_complex (activates), RTK/Grb2/Sos/Ras/p14/MP1/C-Raf/MEK/ERK_complex (activates), ERK (activates), MEK_phosphorylated_phosphorylated (activates)
   References_begin: Docking of activated ERK to the KSR1 scaffold negatively regulates the interaction between KSR1 and B-Raf. PMID:19541618 Modelling choices: - from PMID 18775330 and 19114553, it seems clear that activated ERK is released from PM in the cytosol in complex with MEK and KSR1, in order to activate cPLA2. However, it is also known that activated ERK can be released alone in the cytoplasm, but we do not know if this is also valid for activation on PM. Thus, we model both cases. References_end References_begin: Activation of ERK pathway caused the dissociation of the MP1/ERK1 comple
- ERK_phosphorylated_phosphorylated_Nucleus: level 1 if sa259 = 1; otherwise 0
   inputs: ERK_phosphorylated_phosphorylated_Cytoplasm (activates)
- Ca2+_ion: level 1 if sa170 = 1; otherwise 0
   inputs: IP3_simple_molecule (activates)
   References_begin: IP3 diffuses through the cytosol and binds to receptors on the endoplasmic reticulum causing the release of calcium ions (Ca2+) into the cytosol. http://users.rcn.com/jkimball.ma.ultranet/BiologyPages/S/Second_messengers.html References_end
- CASP3: level 1 if sa279 = 1 and sa136 = 1; otherwise 0
   inputs: proCASP3 (activates), CASP9 (activates)
   References_begin: Activated caspase-9 cleaves and activates caspase-3, leading to apoptosis. PMID:9390557 References_end
- PLA2G4A_phosphorylated: level 1 if csa62 = 1; otherwise 0
   inputs: KSR1/MEK/ERKdim_complex (activates)
   References_begin: Results supported the notion that KSR1 coupled activated ERK1/2 selectively to its substrate, cPLA2 (PLA2G4A), in response to signals generated at lipid rafts. MAPKs activate cPLA2 (PLA2G4A) by phosphorylation. PMID:19114553, PMID:8381049 Modelling choices: - we implicitly consider the formation of the KSR1/MEK/ERKdim/PLA2G4A complex for the activation of PLA2G4A References_end
- RSK_phosphorylated_Nucleus: level 1 if sa326 = 1; otherwise 0
   inputs: RSK_phosphorylated_Cytoplasm (activates)
   References_begin: RSK2 is a well known ERK substrate in the cytoplasm. Activated RSK can be found in both nuclear and cytoplasmic compartments. PMID:15239952, PMID:15187187 References_end
- RSK_phosphorylated_Cytoplasm: level 1 if csa63 = 1 or csa67 = 1; otherwise 0
   inputs: SEF/MEK/ERKdim_complex (activates), ARRB1/MEK/ERKdim_complex (activates)
   References_begin: RSK2 is a well known ERK substrate in the cytoplasm and has been shown to undergo autophosphorylation after ERK phosphorylation. RSKs interact with ERK and dissociate upon activation. Results suggested that KSR1 was the scaffold utilised by ERK1/2 for activating cPLA2 but not RSK1. PMID:15239952, PMID:15187187, PMID:19114553 References_end
- MSK_phosphorylated: level 1 if sa260 = 1 or sa550 = 1; otherwise 0
   inputs: ERK_phosphorylated_phosphorylated_Nucleus (activates), p38_phosphorylated_phosphorylated_Nucleus (activates)
   References_begin: MSK1 and MSK2 are potently activated (by phosphorylation) in vivo by ERK1/2 and p38 but not JNK. They are localised in the nucleus of quiescent and activated cells, which suggest that they may preferentially phosphorylate nuclear substrates. PMID:15187187 References_end
- CREB1_phosphorylated: level 1 if sa328 = 1; otherwise 0
   inputs: MSK_phosphorylated (activates)
   References_begin: MSK1 rather than RSK1 mediates the mitogen-stimulated phoshphorylation of CREB. PMID:15187187 References_end
- MEK: level 1 if sa554 = 1 and sa555 = 1; otherwise 0
   inputs: MEK_phosphorylated_phosphorylated (activates), PPP2CA_unknown (activates)
   References_begin: MEK is continuously dephosphorylated by PP2A (PPP2CA), whose activity is stimulated by p38: p38 activity increases the physical association between PP2A and MEK/ERK complex. PMID:18039929 Modelling choices: - here, the physical association between PP2A and ERK/MEK complex is not represented explicitly References_end
- RAF1_phosphorylated_Mitochondria: level 1 if sa712 = 1 and sa339 = 1; otherwise 0
   inputs: RAF1_phosphorylated_Cytoplasm (activates), BCL2 (activates)
   References_begin: BCL2 protein can target Raf-1 (C-Raf) to mitochondria. PMID:8929532 References_end
- BCL2: level 1 if sa652 = 1 or csa112 = 1 and sa700 = 1; otherwise 0
   inputs: BCL2_gene (activates), BAD/BCL2_complex (activates), AKT_phosphorylated (activates)
   References_begin: Translation References_end References_begin: Akt phosphorylation of the apoptosis-inducing protein Bad creates a binding site for 14-3-3 proteins and prevents Bad from binding to Bcl-2 family members Bcl-2 and Bcl-XL, thus releasing them for a cell survival response. PMID:12040186 References_end
- BAD: level 1 if csa112 = 1 and sa700 = 1; otherwise 0
   inputs: BAD/BCL2_complex (activates), AKT_phosphorylated (activates)
   References_begin: Akt phosphorylation of the apoptosis-inducing protein Bad creates a binding site for 14-3-3 proteins and prevents Bad from binding to Bcl-2 family members Bcl-2 and Bcl-XL, thus releasing them for a cell survival response. PMID:12040186 References_end
- BAD_phosphorylated: level 1 if sa340 = 1 and sa338 = 1; otherwise 0
   inputs: BAD (activates), RAF1_phosphorylated_Mitochondria (activates)
   References_begin: A mitochondrial pool of Raf-1 (C-RAF) molecules, which do not activate MEK, reportedly exert their prosurvival effects upstream of cytochrome c release by phosphorylating the pro-apoptotic Bcl-2 family member Bad. Phosphorylation of Bad results in its translocation to the cytosol and ultimately in the inhibition of cytochrome c release. PMID:12107820 References_end
- CTNNB1_Nucleus: level 1 if sa344 = 1; otherwise 0
   inputs: CTNNB1_Cytoplasm (activates)
   References_begin: Once GSK3B is inactivated, beta-catenin (CTNNB1) is stabilised in the cytoplasm and translocate to the nucleus, and then interacts with TCF/LEF and upregulates its downstream targets such as cyclin D1 and c-myc (not modelled). PMID:16039586 References_end
- ERK_phosphorylated_phosphorylated_Mitochondria: level 1 if sa259 = 1; otherwise 0
   inputs: ERK_phosphorylated_phosphorylated_Cytoplasm (activates)
   References_begin: A small fraction of both ERK and GSK3 is constitutively found in a protease-protected mitochondrial compartment. How this fraction of ERK and GSK3 enters mitochondria is an open question. PMID:20080742 References_end
- GSK3B_Mitochondria: level 1 if sa343 = 1; otherwise 0
   inputs: GSK3B_Cytoplasm (activates)
   References_begin: A small fraction of both ERK and GSK3 is constitutively found in a protease-protected mitochondrial compartment. How this fraction of ERK and GSK3 enters mitochondria is an open question. PMID:20080742 References_end